MNXR154721: Arginine deiminase

Reaction: NH4(+) + L-citrulline = L-arginine + H2O
Mass and charge balanced.
EC numbers: 3.5.3.15 (protein-arginine deiminase); 3.5.3.6 (arginine deiminase)

The same reaction in each source database:
- BiGG ARGDI (Arginine deiminase): L-Citrulline + Ammonium = L-Arginine + H+ + H2O H2O
- BiGG ARGDI_1 (Arginine deiminase): L-Citrulline + H+ + Ammonia = L-Arginine + H2O H2O
- BiGG ARGDr (Arginine deiminase): L-Citrulline + Ammonium = L-Arginine + H2O H2O
- KEGG R00552 (L-arginine iminohydrolase): L-Arginine + H2O <=> L-Citrulline + Ammonia
- MetaCyc ARGININE-DEIMINASE-RXN: L-arginine + H2O => L-citrulline + ammonium
- Rhea 19597: L-arginine + H2O = L-citrulline + NH4(+)
- SABIO-RK 97: H2O + L-Arginine = NH3 + L-Citrulline
- ModelSEED rxn00395 (L-Arginine iminohydrolase; Arginine deiminase; L-arginine deiminase; L-arginine iminohydrolase; R00552; arginine deiminase; arginine dihydrolase; citrulline iminase): H2O + L-Arginine = NH3 + Citrulline
- ModelSEED rxn30071 (arginine deiminase; ARGDr; Arginine deiminase; L-Arginine iminohydrolase; L-arginine deiminase; L-arginine iminohydrolase; arginine dihydrolase; citrulline iminase): H2O + L-Arginine = NH3 + Citrulline
- ModelSEED rxn30617 (ARGININE-DEIMINASE-RXN; Arginine deiminase; L-Arginine iminohydrolase; L-arginine deiminase; L-arginine iminohydrolase; arginine deiminase; arginine dihydrolase; citrulline iminase; reac_189): H2O + L-Arginine = NH3 + Citrulline
- ModelSEED rxn33434 (Arginine deiminase; L-Arginine iminohydrolase; L-arginine deiminase; L-arginine iminohydrolase; arginine deiminase; arginine dihydrolase; citrulline iminase; rxn183_m): H2O + L-Arginine = NH3 + Citrulline
- ModelSEED rxn33439 (Arginine deiminase; L-Arginine iminohydrolase; L-arginine deiminase; L-arginine iminohydrolase; arginine deiminase; arginine dihydrolase; citrulline iminase; rxn183_x): H2O + L-Arginine = NH3 + Citrulline
- ModelSEED rxn33441 (Arginine deiminase; L-Arginine iminohydrolase; L-arginine deiminase; L-arginine iminohydrolase; arginine deiminase; arginine dihydrolase; citrulline iminase; rxn183_v): H2O + L-Arginine = NH3 + Citrulline
- ModelSEED rxn33448 (Arginine deiminase; L-Arginine iminohydrolase; L-arginine deiminase; L-arginine iminohydrolase; arginine deiminase; arginine dihydrolase; citrulline iminase; rxn183_g): H2O + L-Arginine = NH3 + Citrulline
